Organism: Burkholderia mallei (strain NCTC 10229)

Member: Ureidoglycolate lyase, gene allA (BMA10229_A3306), UniProt A2SBC3, EC 4.3.2.3
  (S)-ureidoglycolate = urea + glyoxylate [RHEA:11304]
  Cofactors: Ni(2+)
  Function: Catalyzes the catabolism of the allantoin degradation intermediate (S)-ureidoglycolate, generating urea and glyoxylate. Involved in the utilization of allantoin as nitrogen source.
  Evidence for the pathway: by sequence model

Pathway: (S)-allantoin degradation (nitrogen metabolism) in Burkholderia mallei (strain NCTC 10229).
